MNXR198512: 3-oxo-stearoyl-CoA-reductase

Reaction: 3-oxooctadecanoyl-CoA + H(+) + NADPH = (3R)-hydroxyoctadecanoyl-CoA + NADP(+)
Mass and charge balanced.
Compounds:
- 3-oxooctadecanoyl-CoA (MNXM1104572; chebi:71407), C39H64N7O18P3S, charge -4, SMILES CCCCCCCCCCCCCCCC(=O)CC(=O)SCCNC(=O)CCNC(=O)[C@H](O)C(C)(C)COP(=O)([O-])OP(=O)([O-])OC[C@H]1O[C@@H](N2C=NC3=C2N=CN=C3N)[C@H](O)[C@@H]1OP(=O)([O-])[O-]
- H(+) (MNXM1; mnx:PROTON), H, charge 1, SMILES [H+]
- NADPH (MNXM738702; chebi:57783), C21H26N7O17P3, charge -4, SMILES NC(=O)C1=CN([C@@H]2O[C@H](COP(=O)([O-])OP(=O)([O-])OC[C@H]3O[C@@H](N4C=NC5=C4N=CN=C5N)[C@H](OP(=O)([O-])[O-])[C@@H]3O)[C@@H](O)[C@H]2O)C=CC1
- (3R)-hydroxyoctadecanoyl-CoA (MNXM1363899; chebi:76374), C39H66N7O18P3S, charge -4, SMILES CCCCCCCCCCCCCCC[C@@H](O)CC(=O)SCCNC(=O)CCNC(=O)[C@H](O)C(C)(C)COP(=O)([O-])OP(=O)([O-])OC[C@H]1O[C@@H](N2C=NC3=C2N=CN=C3N)[C@H](O)[C@@H]1OP(=O)([O-])[O-]
- NADP(+) (MNXM5; chebi:58349), C21H25N7O17P3, charge -3, SMILES NC(=O)C1=CC=C[N+]([C@@H]2O[C@H](COP(=O)([O-])OP(=O)([O-])OC[C@H]3O[C@@H](N4C=NC5=C4N=CN=C5N)[C@H](OP(=O)([O-])[O-])[C@@H]3O)[C@@H](O)[C@H]2O)=C1
EC numbers: 1.1.1; 1.1.1.-

The same reaction in each source database:
- MetaCyc RXN-9544 (3-oxo-stearoyl-CoA-reductase): (3R)-3-hydroxyoctadecanoyl-CoA + NADP+ <= 3-oxooctadecanoyl-CoA + NADPH + H+
- Rhea 39151: 3-oxooctadecanoyl-CoA + NADPH + H(+) = (3R)-hydroxyoctadecanoyl-CoA + NADP(+)
- ModelSEED rxn23530 (3-oxo-stearoyl-CoA-reductase; RXN-9544.c): NADP + (3R)-3-hydroxy-stearoyl-CoA = NADPH + H+ + 3-Oxostearoyl-CoA
- ModelSEED rxn25650 (3-oxo-stearoyl-CoA-reductase; RXN-9544.r): NADP + (3R)-3-hydroxy-stearoyl-CoA = NADPH + H+ + 3-Oxostearoyl-CoA
